Reaction: N(6)-acetyl-L-lysyl-[protein] (MNXM1090220) + NAD(+) (MNXM8) + H2O (WATER) = L-lysyl-[protein] (MNXM1091310) + nicotinamide (MNXM216) + 2''-O-acetyl-ADP-D-ribose (MNXM732228)
Not balanced or not checked.
Compounds:
- N(6)-acetyl-L-lysyl-[protein] (MNXM1090220; rheaG:10731)
- NAD(+) (MNXM8; chebi:57540), C21H26N7O14P2, charge -1, SMILES NC(=O)C1=CC=C[N+]([C@@H]2O[C@H](COP(=O)([O-])OP(=O)([O-])OC[C@H]3O[C@@H](N4C=NC5=C4N=CN=C5N)[C@H](O)[C@@H]3O)[C@@H](O)[C@H]2O)=C1
- H2O (WATER; mnx:WATER), H2O, charge 0, SMILES [H]O[H]
- L-lysyl-[protein] (MNXM1091310; rheaG:9752)
- nicotinamide (MNXM216; chebi:17154), C6H6N2O, charge 0, SMILES NC(=O)C1=CC=CN=C1
- 2''-O-acetyl-ADP-D-ribose (MNXM732228; chebi:83767), C17H23N5O15P2, charge -2, SMILES CC(=O)O[C@H]1C(O)O[C@H](COP(=O)([O-])OP(=O)([O-])OC[C@H]2O[C@@H](N3C=NC4=C(N)N=CN=C43)[C@H](O)[C@@H]2O)[C@H]1O

The same reaction in each source database:
- Rhea: N(6)-acetyl-L-lysyl-[protein] + NAD(+) + H2O = 2''-O-acetyl-ADP-D-ribose + nicotinamide + L-lysyl-[protein]

Names: protein acetyllysine N-acetyltransferase
EC numbers: 2.3.1.286 (protein acetyllysine N-acetyltransferase)
Source identifiers: Rhea 43636
MetaNetX MNXR168371
